# gefitinib
Type: synthetic organic, approved drug

Targets:
1. epidermal growth factor receptor [EGFR] (inhibitor, inhibition; pKd 9.0; human; PMID 22037378)
2. epidermal growth factor receptor [EGFR] (inhibitor, inhibition; pKd 9.0; human; PMID 31895569)
3. epidermal growth factor receptor [EGFR] (inhibitor, inhibition; pKi 8.3; human; PMID 17416531)
4. epidermal growth factor receptor [EGFR] (inhibitor, inhibition; pIC50 8.1; human; ex19del EGFR; PMID 24893891)
5. epidermal growth factor receptor [EGFR] (inhibitor, inhibition; pIC50 7.2; human; WT EGFR; PMID 24893891)